Reaction: ATP + H2O + Zn2+ <-> ADP + Phosphate + Zn2+ (SABIO-RK)

Escherichia coli: Zn2+-exporting ATPase (EC 7.2.2.12), zntA (P37617). Source: The zntA gene of Escherichia coli encodes a Zn(II)-translocating P-type ATPase (PMID 9405611).
  H2O + ATP + Zn2+ => ADP + Phosphate + Zn2+; recombinant; pH 6, 22 °C; concentration(Zn2+) 0 to 1e-05 M, Km(Zn2+) 9e-06 M, concentration(unknown compound) 0.8 to 1 mg/ml, concentration(ATP) 0.005 M
  ATP + Zn2+ + H2O => ADP + Phosphate + Zn2+; inhibited by ortho-Vanadate; IC50(ortho-Vanadate) 5e-05 M, concentration(ortho-Vanadate) 0 to 0.0002 M, concentration(Enzyme) 0.8 to 1 mg/ml, concentration(ATP) 0.005 M